Organism: Mus musculus
Source: UbiBrowser, known E3 ligase substrates

Substrates (2):
- Map3k7 (mitogen-activated protein kinase kinase kinase 7): PMID 29291351
- Smad7 (SMAD family member 7): PMID 30315770

E3 family: Other
E3 ubiquitin ligase: Cyld (CYLD lysine 63 deubiquitinase)
